DTTP biosynthesis in Neisseria meningitidis serogroup C / serotype 2a (strain ATCC 700532 / DSM 15464 / FAM18)

Class: Pyrimidine metabolism

Member: Thymidylate synthase, gene thyA (NMC1624), UniProt A1KVB3, EC 2.1.1.45
  dUMP + (6R)-5,10-methylene-5,6,7,8-tetrahydrofolate = 7,8-dihydrofolate + dTMP [RHEA:12104]
  Location: Cytoplasm
  Function: Catalyzes the reductive methylation of 2'-deoxyuridine-5'-monophosphate (dUMP) to 2'-deoxythymidine-5'-monophosphate (dTMP) while utilizing 5,10-methylenetetrahydrofolate (mTHF) as the methyl donor and reductant in the reaction, yielding dihydrofolate (DHF) as a by-product. This enzymatic reaction provides an intracellular de novo source of dTMP, an essential precursor for DNA biosynthesis.
  Evidence for the pathway: by sequence model
